Candidate Homo sapiens genes, from OCR of the figure and alias matching: NTSR1, HTR7, EDNRB, PLCB2, DRD5, NOS1, ITPR2, OPRM1, GNG2, NPY1R, CNR1, PTGER3, PDYN, S1PR1, HTR1A, DRD4, ADRA2C

Caption: Enrichment analysis of genes transcriptionally related to morphometric similarity. (A) PPI network for PLS− genes () highlighted with some of the significantly GO-enriched biological processes: nervous system development in red and adenylate cyclase-modulating GPCR signaling pathway in blue. The most interconnected set of proteins was coded by several genes previously implicated in schizophrenia (highlighted in B; details are in the text and SI Appendix, section S8.8).
Paper: Cortical patterning of abnormal morphometric similarity in psychosis is associated with brain expression of schizophrenia-related genes. Sarah E. Morgan, et al. Proc Natl Acad Sci U S A. 2019 May 7;116(19):9604-9609. PMC6511038, F3
Pathway figure: Enrichment analysis of genes transcriptionally related to morphometric similarity
